Biosynthesis of tetarimycin A, tetarimycin B in uncultured bacterium

Organism: uncultured bacterium (NCBI taxon 77133)
Biosynthetic class: PKS, Type II
Locus: JX843821.1. Evidence linking the locus to the compound: Heterologous expression
Annotation: completeness complete, quality questionable.

Compounds
- tetarimycin A: C21H16O6, 364.0947 Da; SMILES CC1=CC(O)=CC2=C1C(=O)C1=C(C2=O)C(C)(C)C2=CC(O)=CC(O)=C2C1=O; bioactivity: antibacterial; database ids npatlas:NPA07518
- tetarimycin B: C21H22O6, 370.1416 Da; SMILES CC1(O)CC(O)CC2=CC3=C(C(O)=C12)C(=O)C1=C(O)C=C(O)C=C1C3(C)C; bioactivity: antibacterial; database ids npatlas:NPA06659

Genes, in cluster order
- AFY23013.1: transcriptional regulator
- AFY23014.1: hypothetical protein
- AFY23015.1: hypothetical protein
- AFY23016.1: L-carnitine dehydratase. predicted role: biosynthetic, additional
- AFY23017.1: isovaleryl-CoA dehydrogenase. predicted role: biosynthetic, additional; domains Acyl-CoA_dh_N, Acyl-CoA_dh_M, Acyl-CoA_dh_1
- AFY23018.1: unknown
- AFY23019.1: cellulose-binding family protein
- AFY23020.1: betaine aldehyde dehydrogenase. predicted role: biosynthetic, additional; domains Aldedh
- AFY23021.1: methyltransferase. predicted role: biosynthetic, additional; domain order oMT
- AFY23022.1: AraC family transcriptional regulator. predicted role: regulatory
- AFY23023.1: hydrolase. predicted role: biosynthetic, additional; domains PF00561
- AFY23024.1: short-chain dehydrogenase/reductase SDR
- AFY23025.1: putative N-methyltransferase. predicted role: biosynthetic, additional
- AFY23026.1: putative phenazine biosynthesis protein EsmA1. predicted role: biosynthetic; domains phzB
- AFY23027.1: putative phenazine biosynthesis protein EsmH1. predicted role: biosynthetic, additional; domains thio_amide
- AFY23028.1: phenazine biosynthesis protein PhzD. predicted role: biosynthetic, additional
- AFY23029.1: XRE family transcriptional regulator
- AFY23030.1: hypothetical protein
- AFY23032.1: TamA. role: transport
- AFY23031.1: 30S ribosomal protein S1
- AFY23033.1: TamB. role: tailoring
- AFY23034.1: TamC. role: tailoring
- AFY23035.1: TamD. role: regulation
- AFY23036.1: TamE. role: tailoring; domains RmlD_sub_bind
- AFY23037.1: TamF. role: tailoring
- AFY23038.1: TamG. role: scaffold biosynthesis; domain order Polyketide_cyc2
- AFY23039.1: TamH. role: scaffold biosynthesis
- AFY23040.1: TamI. role: regulation
- AFY23041.1: TamJ. role: activation / processing
- AFY23042.1: TamK. role: scaffold biosynthesis; domain order ACP
- AFY23043.1: TamL. role: scaffold biosynthesis; domain order PKS_KS(Modular-KS)
- AFY23044.1: TamM. role: scaffold biosynthesis; domain order PKS_KS(Iterative-KS)
- AFY23045.1: TamN. role: tailoring; domain order PKS_KR
- AFY23046.1: TamO. role: tailoring
- AFY23047.1: TamP. role: regulation

References: PMID 23157252